PGA1 (cpd02853) in ModelSEED biochemistry

formula C20H31O4, charge -1, mass 335.0; SMILES CCCCCC(O)/C=C/[C@H]1C=CC(=O)[C@@H]1CCCCCCC(=O)[O-]; InChIKey BGKHCLZFGPIKKU-XBUWFATQSA-M

Synonyms: (13E)-(15S)-15-Hydroxy-9-oxoprosta-10,13-dienoate; (13E)-(15S)-15-hydroxy-9-oxoprosta-10,13-dienoate; Prostaglandin A1; prostaglandin A1

KEGG C04685; MetaCyc CPD-1911

Consumed in:
- PGA1 => Prostaglandin C1 (rxn03138, EC 5.3.3.9)
- NAD + PGA1 => NADH + H+ + 15-oxo-prostaglandin A1 (rxn57323)